Organism: Gallus gallus

Receptors in cell-cell communication lists:
1. PLXNA2: listed by ConnectomeDB2025; PMID 25209245

Ligand: SEMA6B